LRP6: pathway-derived functional interactions
Reactome functional interaction network. Organism: Homo sapiens.

- LRP6 acts on [activation, same complex, shared input] DVL1.
- LRP6 acts on [activation] AMER1, PI4K2A, PPP2R5A.
- LRP6 acts on [catalysis, shared input] RPS27A, UBA52, UBB, UBC.
- LRP6 inhibits (-) [inhibition, same complex, same reaction, shared input] AXIN1.
- LRP6 inhibits (-) [inhibition, same complex, shared input] FZD1, FZD2, WNT1, WNT8A, WNT8B.
- LRP6 inhibits (-) and is acted on by [activation, inhibition] CSNK1D, CSNK1E.
- LRP6 is acted on by [activation, inhibition, same reaction] CSNK1A1.
- LRP6 is acted on by [activation, same complex] CAV1.
- LRP6 is acted on by [activation] CSNK1G1.
- LRP6 is acted on by [catalysis] APH1B, CSNK1G2, MMP14, MMP15, NCSTN, PSEN1, PSEN2, PSENEN, USP8.
- LRP6 is acted on by [expression control] TAF1.
- LRP6 is functionally linked, without direction, to [activation, inhibition, shared input] APC, CTNNB1.
- LRP6 is functionally linked, without direction, to [same complex, same reaction, shared input] DKK1, GSK3B, KREMEN2, SOST, WNT4, WNT5A, WNT9A.
- LRP6 is functionally linked, without direction, to [same complex, shared input] ATP6AP2, DKK2, DVL2, DVL3, FZD10, FZD3, FZD4, FZD5, FZD6, FZD7, FZD8, FZD9, GSK3A, IGFBP4, KREMEN1, RNF43, WNT10A, WNT10B, WNT11, WNT16, WNT2, WNT2B, WNT3, WNT3A, WNT5B, WNT6, WNT7A, WNT7B, WNT9B, ZNRF3.
- LRP6 is functionally linked, without direction, to [same reaction] CSNK2A1, SFRP1, SFRP2.
- LRP6 is inhibited by (-) [inhibition, same reaction] WIF1.
- LRP6 is inhibited by (-) [inhibition] RSPO1.